MFS transporter, DHA1 family, multidrug resistance protein
KEGG ortholog K08163
Symbol: mdtL

[Genes in model organisms]
* Escherichia coli K-12 MG1655: mdtL
